IFT122
Organism: Homo sapiens
Identifier: Q9HBG6
Protein name: Intraflagellar transport protein 122 homolog

Regulation collected from pathway and interaction resources:
- AR (Androgen receptor) regulates transcription of IFT122 [HTRIdb; PMID 20610535]
- ESR1 (Estrogen receptor) regulates transcription of IFT122 [HTRIdb, PAZAR, ReMap, DoRothEA confidence B; PMID 18414489]
- Binding partners, no direction known: WDR19 [HINT, IntAct; PMID 27932497, 33961781, 36462505, 36775821]

Intercellular roles and location: intracellular